Organism: Pseudomonas aeruginosa PAO1
Location: Cytoplasmic
General function: regulation of transcription, DNA-templated
Specific function: sequence-specific DNA binding transcription factor activity

Protein: probable transcriptional regulator (PA1201)